violaxanthin, antheraxanthin and zeaxanthin interconversion

Source: MetaCyc pathway diagram

Processes:
1. antheraxanthin + L-ascorbate + H+ => L-dehydro-ascorbate + H2O + zeaxanthin
   catalysed by: violaxanthin deepoxidase / antheraxanthin deepoxidase; antheraxanthin de-epoxidase / violaxanthin de-epoxidase [chloroplast thylakoid] (inhibited by L-dithiothreitol [chloroplast thylakoid])
2. O2 + 2 H+ + 2 a reduced ferredoxin [iron-sulfur] cluster + zeaxanthin => antheraxanthin + 2 an oxidized ferredoxin [iron-sulfur] cluster + H2O
   catalysed by: zeaxanthin epoxidase; 53522; zeaxanthin epoxidase [chloroplast]
3. 2 H+ + 2 a reduced ferredoxin [iron-sulfur] cluster + antheraxanthin + O2 => 2 an oxidized ferredoxin [iron-sulfur] cluster + violaxanthin + H2O
   catalysed by: zeaxanthin epoxidase; zeaxanthin epoxidase [chloroplast]; 53522
4. L-ascorbate + H+ + violaxanthin => antheraxanthin + L-dehydro-ascorbate + H2O
   catalysed by: violaxanthin de-epoxidase; antheraxanthin de-epoxidase / violaxanthin de-epoxidase [chloroplast thylakoid] (inhibited by L-dithiothreitol [chloroplast thylakoid]); violaxanthin deepoxidase / antheraxanthin deepoxidase

Identifier: PWY-5945
